Organism: Homo sapiens
Source: OmniPath curated transcription factor targets

Targets, with the resources that list them (12):
- VWF (von Willebrand factor): CollecTRI, DoRothEA, ExTRI, TRRUST; PMID 15498853
- PTGS2 (prostaglandin-endoperoxide synthase 2): CollecTRI, DoRothEA, ExTRI, GEREDB, NTNU.Curated, TRRUST; PMID 12743120, 1620116, 21212137
- IL1B (interleukin 1 beta): CollecTRI, CytReg, DoRothEA, DoRothEA-A, HTRI, HTRIdb, TRRUST; PMID 8547328
- APP (amyloid beta precursor protein): CollecTRI, DoRothEA, TRRUST; PMID 22947103
- TNFSF10 (TNF superfamily member 10): CollecTRI, CytReg, DoRothEA, ExTRI, NTNU.Curated, TRRUST; PMID 23630076
- IL3 (interleukin 3): CollecTRI, DoRothEA, ExTRI, IntAct, SIGNOR; PMID 12023274, 15087429, 7565758
- PGR (progesterone receptor): CollecTRI, DoRothEA, NTNU.Curated, TRRUST; PMID 1620116, 21212137
- AREG (amphiregulin): ARACNe-GTEx, CollecTRI, DoRothEA, ExTRI, NTNU.Curated, TRRUST; PMID 1620116, 21212137
- PER1 (period circadian regulator 1): CollecTRI, ExTRI, SIGNOR; PMID 11316793, 17327493
- EREG (epiregulin): CollecTRI, DoRothEA, ExTRI, NTNU.Curated, TRRUST; PMID 1620116, 21212137
- IFNG (interferon gamma): CollecTRI, DoRothEA, ExTRI, TRRUST; PMID 7565758
- HPGD (15-hydroxyprostaglandin dehydrogenase): CollecTRI, DoRothEA, TRRUST; PMID 1620116

Transcription factor: NFIL3 (nuclear factor, interleukin 3 regulated)
